# Ubiquinone and other terpenoid-quinone biosynthesis (ec00130)

Organism: Escherichia coli K-12 MG1655
Source: ECMDB

## Reactions of these enzymes among the pathway's metabolites
1. 2-Polyprenylphenol + Carbon dioxide + 4-Hydroxy-3-polyprenylbenzoate <=> 4-Hydroxy-3-polyprenylbenzoate + 2-Polyprenylphenol; enzyme: 3-octaprenyl-4-hydroxybenzoate carboxy-lyase (ubiD), 3-octaprenyl-4-hydroxybenzoate carboxy-lyase (ubiX)
2. NADH + NADPH + Hydrogen ion + Quinone <=> NAD + NADP + Hydroquinone; enzyme: Chromate reductase (chrR), Glutathione-regulated potassium-efflux system ancillary protein KefF (kefF), Glutathione-regulated potassium-efflux system ancillary protein KefG (kefG), NAD(P)H dehydrogenase (quinone) (wrbA), Quinone oxidoreductase 2 (qorB)
3. Chorismate => Isochorismate (PMID 22102590); enzyme: Isochorismate synthase entC (entC)
4. (1R,6R)-6-hydroxy-2-succinylcyclohexa-2,4-diene-1-carboxylate + (1R,6R)-6-Hydroxy-2-succinylcyclohexa-2,4-diene-1-carboxylate => 2-succinylbenzoate + Water + 2-Succinylbenzoate; enzyme: o-succinylbenzoate synthase (menC)
5. 2-succinylbenzoate + Coenzyme A + Adenosine triphosphate + 2-Succinylbenzoate => 2-Succinylbenzoyl-CoA + Pyrophosphate + Adenosine monophosphate; enzyme: 2-succinylbenzoate--CoA ligase (menE)
6. 2-Succinylbenzoyl-CoA + Hydrogen ion => Water + 1,4-dihydroxy-2-naphthoyl-CoA + 1,4-Dihydroxy-2-naphthoyl-CoA; enzyme: Naphthoate synthase (menB)

## Proteins
1,4-dihydroxy-2-naphthoate octaprenyltransferase (menA, b3930, P32166); 2-octaprenyl-3-methyl-6-methoxy-1,4-benzoquinol hydroxylase (ubiF, b0662, P75728); 2-octaprenyl-6-methoxyphenol hydroxylase (ubiH, b2907, P25534); 2-octaprenylphenol hydroxylase (ubiI, b2906, P25535); 2-succinyl-5-enolpyruvyl-6-hydroxy-3-cyclohexene-1-carboxylate synthase (menD, b2264, P17109); 2-succinyl-6-hydroxy-2,4-cyclohexadiene-1-carboxylate synthase (menH, b2263, P37355); 2-succinylbenzoate--CoA ligase (menE, b2260, P37353); 3-demethylubiquinone-9 3-methyltransferase (ubiG, b2232, P17993); 3-octaprenyl-4-hydroxybenzoate carboxy-lyase (ubiD, b3843, P0AAB4); 3-octaprenyl-4-hydroxybenzoate carboxy-lyase (ubiX, b2311, P0AG03); 4-hydroxybenzoate octaprenyltransferase (ubiA, b4040, P0AGK1); Chorismate--pyruvate lyase (ubiC, b4039, P26602); Chromate reductase (chrR, b3713, P0AGE6); Glutathione-regulated potassium-efflux system ancillary protein KefF (kefF, b0046, P0A754); Glutathione-regulated potassium-efflux system ancillary protein KefG (kefG, b3351, P0A756); Isochorismate synthase entC (entC, b0593, P0AEJ2); Menaquinone-specific isochorismate synthase (menF, b2265, P38051); NAD(P)H dehydrogenase (quinone) (wrbA, b1004, P0A8G6); Naphthoate synthase (menB, b2262, P0ABU0); Quinone oxidoreductase 2 (qorB, b4211, P39315); Ubiquinone/menaquinone biosynthesis methyltransferase ubiE (ubiE, b3833, P0A887); o-succinylbenzoate synthase (menC, b2261, P29208)

## Metabolites
(1R,6R)-6-Hydroxy-2-succinylcyclohexa-2,4-diene-1-carboxylate; 1,4-Dihydroxy-2-naphthoic acid; 1,4-Dihydroxy-2-naphthoyl-CoA; 2-Octaprenyl-6-hydroxyphenol; 2-Octaprenyl-6-methoxyphenol; 2-Octaprenylphenol; 2-Polyprenylphenol; 2-Succinyl-5-enolpyruvyl-6-hydroxy-3-cyclohexene-1-carboxylate; 2-Succinylbenzoate; 2-Succinylbenzoyl-CoA; 4-Hydroxy-3-polyprenylbenzoate; 4-Hydroxybenzoic acid; 4-Hydroxyphenylpyruvic acid; Adenosine monophosphate; Adenosine triphosphate; Carbon dioxide; Chorismate; Coenzyme A; Demethylmenaquinol; Geranyl-PP; Hydrogen ion; Hydroquinone; Isochorismate; L-Tyrosine; Menaquinol 6; NAD; NADH; NADP; NADPH; Octaprenyl diphosphate; Pyrophosphate; Pyruvic acid; Quinone; S-Adenosylhomocysteine; S-Adenosylmethionine; Ubiquinone-6; Water; alpha-Ketoglutarate